5'-Hydroxystreptomycin
KEGG compound C17571

[Properties]
- Formula: C21H39N7O13
- Exact mass: 597.2606
- Mol weight: 597.5735

[Cross-references]
- PubChem: 96023916
- ChEBI: 24750
- NIKKAJI: J21.635F
